Relations of Homo sapiens CHD5 in Comparative Toxicogenomics Database, through Pathway Commons

CHD5 is affected by 1-chloro-2,4-dinitrobenzene; 17beta-estradiol [PMID 31614463]; Aflatoxin B2 alpha [PMID 30157460]; acrylamide [PMID 32763439]; aflatoxin B1 [PMID 30157460]; aldehyde [PMID 25014914]; aristolochic acid A [PMID 33212167]; benzo[a]pyrene [PMID 27901495, 30157460]; benzo[e]pyrene [PMID 30157460]; butanal [PMID 26079696]; cisplatin [PMID 27392435]; ethylparaben [PMID 37690743]; lead(0) [PMID 28903495]; methapyrilene [PMID 30157460]; pentanal [PMID 26079696]; propanal [PMID 26079696]; valproic acid [PMID 29154799].